KDM4A
Organism: Homo sapiens

Complexes listed under this subunit:
1. KDM4A x2, H1-4 x2 [PDB; PDB:6h8p]
2. KDM4A x4 [PDB; PDB:5a7q, PDB:6h4u, PDB:2q8c, PDB:6h4v, PDB:5vmp, PDB:5vgi, PDB:6h4x, PDB:6g5x]